Organism: Homo sapiens

Regulation collected from pathway and interaction resources:
- Signalling regulators without a cited paper, each activates [this gene product]: ADCYAP1 [Wang]
- Signalling regulators without a cited paper, each inhibits [this gene product]: IL6 [Wang]
- FOXM1 (Forkhead box protein M1) induces transcription of [this gene product] [ExTRI, GEREDB, NTNU.Curated; PMID 17526725]
- HNF1B (Hepatocyte nuclear factor 1-beta) induces transcription of [this gene product] [ExTRI, GEREDB, NTNU.Curated; PMID 9089658]
- Small molecules without a cited paper, each acts on [this gene product]: 30323, 31703 [CancerDrugsDB]

Intercellular roles and location: ecm, ecm regulator, extracellular, secreted, transmembrane

Target: SERPINA6
Identifier: P08185
Protein name: Corticosteroid-binding globulin